Glutethimide
Gallus gallus, Comparative Toxicogenomics Database, MeSH D005984

Glutethimide results in increased expression of protein:
- ALAS1, HMOX1 (PMID 2759551)

Interactions in context:
- Cadmium Chloride promotes the reaction [ferric nitrilotriacetate promotes the reaction [Glutethimide results in increased expression of ALAS1 protein]] (PMID 2759551)
- ferric nitrilotriacetate promotes the reaction [Glutethimide results in increased expression of ALAS1 protein] (PMID 2759551)
- Piperonyl Butoxide promotes the reaction [ferric nitrilotriacetate promotes the reaction [Glutethimide results in increased expression of ALAS1 protein]] (PMID 2759551)
- Proadifen promotes the reaction [ferric nitrilotriacetate promotes the reaction [Glutethimide results in increased expression of ALAS1 protein]] (PMID 2759551)
- ammonium ferric sulfate promotes the reaction [Glutethimide results in increased expression of HMOX1 protein] (PMID 2759551)
- Cadmium Chloride promotes the reaction [Glutethimide results in increased expression of HMOX1 protein] (PMID 2759551)
- cobaltous chloride promotes the reaction [Glutethimide results in increased expression of HMOX1 protein] (PMID 2759551)
- ferric citrate promotes the reaction [Glutethimide results in increased expression of HMOX1 protein] (PMID 2759551)
- ferric nitrilotriacetate promotes the reaction [Glutethimide results in increased expression of HMOX1 protein] (PMID 2759551)
- Piperonyl Butoxide inhibits the reaction [ferric nitrilotriacetate promotes the reaction [Glutethimide results in increased expression of HMOX1 protein]] (PMID 2759551)
- Proadifen inhibits the reaction [ferric nitrilotriacetate promotes the reaction [Glutethimide results in increased expression of HMOX1 protein]] (PMID 2759551)

Effects on cell and tissue processes:
- Cadmium Chloride promotes the reaction [ferric nitrilotriacetate inhibits the reaction [Glutethimide results in increased oxidative demethylation]], in Hepatocytes, Cells, Cultured (PMID 2759551)
- Cadmium Chloride promotes the reaction [ferric nitrilotriacetate inhibits the reaction [[Glutethimide results in increased oxidative demethylation] which results in increased chemical synthesis of Formaldehyde]], in Hepatocytes, Cells, Cultured (PMID 2759551)
- ferric nitrilotriacetate inhibits the reaction [Glutethimide results in increased oxidative demethylation], in Hepatocytes, Cells, Cultured (PMID 2759551)
- ferric nitrilotriacetate inhibits the reaction [[Glutethimide results in increased oxidative demethylation] which results in increased chemical synthesis of Formaldehyde], in Hepatocytes, Cells, Cultured (PMID 2759551)
- Glutethimide results in increased oxidative demethylation, in Hepatocytes, Cells, Cultured (PMID 2759551)
- [Glutethimide results in increased oxidative demethylation] which results in increased chemical synthesis of Formaldehyde, in Hepatocytes, Cells, Cultured (PMID 2759551)
- Proadifen promotes the reaction [ferric nitrilotriacetate inhibits the reaction [Glutethimide results in increased oxidative demethylation]], in Hepatocytes, Cells, Cultured (PMID 2759551)
- Proadifen promotes the reaction [ferric nitrilotriacetate inhibits the reaction [[Glutethimide results in increased oxidative demethylation] which results in increased chemical synthesis of Formaldehyde]], in Hepatocytes, Cells, Cultured (PMID 2759551)
- [Aminolevulinic Acid co-treated with Glutethimide] results in increased porphyrin-containing compound biosynthetic process, in Hepatocytes, Cells, Cultured (PMID 2759551)
- [[Aminolevulinic Acid co-treated with Glutethimide] results in increased porphyrin-containing compound biosynthetic process] which results in increased abundance of coproporphyrin III, in Hepatocytes, Cells, Cultured (PMID 2759551)
- [[Aminolevulinic Acid co-treated with Glutethimide] results in increased porphyrin-containing compound biosynthetic process] which results in increased abundance of heptacarboxylic porphyrin, in Hepatocytes, Cells, Cultured (PMID 2759551)
- [[Aminolevulinic Acid co-treated with Glutethimide] results in increased porphyrin-containing compound biosynthetic process] which results in increased abundance of pentacarboxylic porphyrin, in Hepatocytes, Cells, Cultured (PMID 2759551)
- [[Aminolevulinic Acid co-treated with Glutethimide] results in increased porphyrin-containing compound biosynthetic process] which results in increased abundance of uroporphyrin I, in Hepatocytes, Cells, Cultured (PMID 2759551)
- [[Aminolevulinic Acid co-treated with Glutethimide] results in increased porphyrin-containing compound biosynthetic process] which results in increased abundance of uroporphyrin III, in Hepatocytes, Cells, Cultured (PMID 2759551)
- ammonium ferric sulfate promotes the reaction [Glutethimide results in increased porphyrin-containing compound biosynthetic process], in Hepatocytes, Cells, Cultured (PMID 2759551)
- ammonium ferric sulfate promotes the reaction [[Glutethimide results in increased porphyrin-containing compound biosynthetic process] which results in increased abundance of Uroporphyrins], in Hepatocytes, Cells, Cultured (PMID 2759551)
- [Cadmium Chloride co-treated with ferric nitrilotriacetate co-treated with Glutethimide] results in increased porphyrin-containing compound biosynthetic process, in Hepatocytes, Cells, Cultured (PMID 2759551)
- [[Cadmium Chloride co-treated with ferric nitrilotriacetate co-treated with Glutethimide] results in increased porphyrin-containing compound biosynthetic process] which results in increased abundance of Protoporphyrins, in Hepatocytes, Cells, Cultured (PMID 2759551)
- Cadmium Chloride inhibits the reaction [ferric nitrilotriacetate promotes the reaction [Glutethimide results in increased porphyrin-containing compound biosynthetic process]], in Hepatocytes, Cells, Cultured (PMID 2759551)
- Cadmium Chloride inhibits the reaction [ferric nitrilotriacetate promotes the reaction [[Glutethimide results in increased porphyrin-containing compound biosynthetic process] which results in increased abundance of Coproporphyrins]], in Hepatocytes, Cells, Cultured (PMID 2759551)
- Cadmium Chloride inhibits the reaction [ferric nitrilotriacetate promotes the reaction [[Glutethimide results in increased porphyrin-containing compound biosynthetic process] which results in increased abundance of Uroporphyrins]], in Hepatocytes, Cells, Cultured (PMID 2759551)
- Cadmium Chloride inhibits the reaction [Glutethimide results in increased porphyrin-containing compound biosynthetic process], in Hepatocytes, Cells, Cultured (PMID 2759551)
- Cadmium Chloride inhibits the reaction [[Glutethimide results in increased porphyrin-containing compound biosynthetic process] which results in increased abundance of Uroporphyrins], in Hepatocytes, Cells, Cultured (PMID 2759551)
- cobaltous chloride inhibits the reaction [Glutethimide results in increased porphyrin-containing compound biosynthetic process], in Hepatocytes, Cells, Cultured (PMID 2759551)
- cobaltous chloride inhibits the reaction [[Glutethimide results in increased porphyrin-containing compound biosynthetic process] which results in increased abundance of Uroporphyrins], in Hepatocytes, Cells, Cultured (PMID 2759551)
- Cycloheximide inhibits the reaction [ferric nitrilotriacetate promotes the reaction [Glutethimide results in increased porphyrin-containing compound biosynthetic process]], in Hepatocytes, Cells, Cultured (PMID 2759551)
- Cycloheximide inhibits the reaction [ferric nitrilotriacetate promotes the reaction [[Glutethimide results in increased porphyrin-containing compound biosynthetic process] which results in increased abundance of Coproporphyrins]], in Hepatocytes, Cells, Cultured (PMID 2759551)
- Cycloheximide inhibits the reaction [ferric nitrilotriacetate promotes the reaction [[Glutethimide results in increased porphyrin-containing compound biosynthetic process] which results in increased abundance of Uroporphyrins]], in Hepatocytes, Cells, Cultured (PMID 2759551)
- Dactinomycin inhibits the reaction [ferric nitrilotriacetate promotes the reaction [Glutethimide results in increased porphyrin-containing compound biosynthetic process]], in Hepatocytes, Cells, Cultured (PMID 2759551)
- Dactinomycin inhibits the reaction [ferric nitrilotriacetate promotes the reaction [[Glutethimide results in increased porphyrin-containing compound biosynthetic process] which results in increased abundance of Coproporphyrins]], in Hepatocytes, Cells, Cultured (PMID 2759551)
- Dactinomycin inhibits the reaction [ferric nitrilotriacetate promotes the reaction [[Glutethimide results in increased porphyrin-containing compound biosynthetic process] which results in increased abundance of Uroporphyrins]], in Hepatocytes, Cells, Cultured (PMID 2759551)
- ferric citrate promotes the reaction [Glutethimide results in increased porphyrin-containing compound biosynthetic process], in Hepatocytes, Cells, Cultured (PMID 2759551)
- ferric citrate promotes the reaction [[Glutethimide results in increased porphyrin-containing compound biosynthetic process] which results in increased abundance of Uroporphyrins], in Hepatocytes, Cells, Cultured (PMID 2759551)
- [ferric nitrilotriacetate co-treated with Glutethimide] results in increased porphyrin-containing compound biosynthetic process, in Hepatocytes, Cells, Cultured (PMID 2759551)
- [[ferric nitrilotriacetate co-treated with Glutethimide] results in increased porphyrin-containing compound biosynthetic process] which results in increased abundance of coproporphyrin III, in Hepatocytes, Cells, Cultured (PMID 2759551)
- [[ferric nitrilotriacetate co-treated with Glutethimide] results in increased porphyrin-containing compound biosynthetic process] which results in increased abundance of heptacarboxylic porphyrin, in Hepatocytes, Cells, Cultured (PMID 2759551)
- [[ferric nitrilotriacetate co-treated with Glutethimide] results in increased porphyrin-containing compound biosynthetic process] which results in increased abundance of pentacarboxylic porphyrin, in Hepatocytes, Cells, Cultured (PMID 2759551)
- [[ferric nitrilotriacetate co-treated with Glutethimide] results in increased porphyrin-containing compound biosynthetic process] which results in increased abundance of uroporphyrin I, in Hepatocytes, Cells, Cultured (PMID 2759551)
- [[ferric nitrilotriacetate co-treated with Glutethimide] results in increased porphyrin-containing compound biosynthetic process] which results in increased abundance of uroporphyrin III, in Hepatocytes, Cells, Cultured (PMID 2759551)
- ferric nitrilotriacetate promotes the reaction [Glutethimide results in increased porphyrin-containing compound biosynthetic process], in Hepatocytes, Cells, Cultured (PMID 2759551)
- ferric nitrilotriacetate promotes the reaction [[Glutethimide results in increased porphyrin-containing compound biosynthetic process] which results in increased abundance of Coproporphyrins], in Hepatocytes, Cells, Cultured (PMID 2759551)
- ferric nitrilotriacetate promotes the reaction [[Glutethimide results in increased porphyrin-containing compound biosynthetic process] which results in increased abundance of Uroporphyrins], in Hepatocytes, Cells, Cultured (PMID 2759551)
- Glutethimide results in increased porphyrin-containing compound biosynthetic process, in Hepatocytes, Cells, Cultured (PMID 2759551)
- [Glutethimide results in increased porphyrin-containing compound biosynthetic process] which results in increased abundance of coproporphyrin III, in Hepatocytes, Cells, Cultured (PMID 2759551)
- [Glutethimide results in increased porphyrin-containing compound biosynthetic process] which results in increased abundance of heptacarboxylic porphyrin, in Hepatocytes, Cells, Cultured (PMID 2759551)
- [Glutethimide results in increased porphyrin-containing compound biosynthetic process] which results in increased abundance of Protoporphyrins, in Hepatocytes, Cells, Cultured (PMID 2759551)
- [Glutethimide results in increased porphyrin-containing compound biosynthetic process] which results in increased abundance of Uroporphyrins, in Hepatocytes, Cells, Cultured (PMID 2759551)
- [Piperonyl Butoxide co-treated with ferric nitrilotriacetate co-treated with Glutethimide] results in increased porphyrin-containing compound biosynthetic process, in Hepatocytes, Cells, Cultured (PMID 2759551)
- [[Piperonyl Butoxide co-treated with ferric nitrilotriacetate co-treated with Glutethimide] results in increased porphyrin-containing compound biosynthetic process] which results in increased abundance of Protoporphyrins, in Hepatocytes, Cells, Cultured (PMID 2759551)
- Piperonyl Butoxide inhibits the reaction [ferric nitrilotriacetate promotes the reaction [Glutethimide results in increased porphyrin-containing compound biosynthetic process]], in Hepatocytes, Cells, Cultured (PMID 2759551)
- Piperonyl Butoxide inhibits the reaction [ferric nitrilotriacetate promotes the reaction [[Glutethimide results in increased porphyrin-containing compound biosynthetic process] which results in increased abundance of Coproporphyrins]], in Hepatocytes, Cells, Cultured (PMID 2759551)
- Piperonyl Butoxide inhibits the reaction [ferric nitrilotriacetate promotes the reaction [[Glutethimide results in increased porphyrin-containing compound biosynthetic process] which results in increased abundance of Uroporphyrins]], in Hepatocytes, Cells, Cultured (PMID 2759551)
- [Proadifen co-treated with ferric nitrilotriacetate co-treated with Glutethimide] results in increased porphyrin-containing compound biosynthetic process, in Hepatocytes, Cells, Cultured (PMID 2759551)
- [[Proadifen co-treated with ferric nitrilotriacetate co-treated with Glutethimide] results in increased porphyrin-containing compound biosynthetic process] which results in increased abundance of Protoporphyrins, in Hepatocytes, Cells, Cultured (PMID 2759551)
- Proadifen inhibits the reaction [ferric nitrilotriacetate promotes the reaction [Glutethimide results in increased porphyrin-containing compound biosynthetic process]], in Hepatocytes, Cells, Cultured (PMID 2759551)
- Proadifen inhibits the reaction [ferric nitrilotriacetate promotes the reaction [[Glutethimide results in increased porphyrin-containing compound biosynthetic process] which results in increased abundance of Coproporphyrins]], in Hepatocytes, Cells, Cultured (PMID 2759551)
- Proadifen inhibits the reaction [ferric nitrilotriacetate promotes the reaction [[Glutethimide results in increased porphyrin-containing compound biosynthetic process] which results in increased abundance of Uroporphyrins]], in Hepatocytes, Cells, Cultured (PMID 2759551)
